RHEA:43724: farnesoate epoxidase

Enzyme classification: EC 1.14.14.128, farnesoate epoxidase
Equation: (2E,6E)-farnesoate + reduced [NADPH--hemoprotein reductase] + O2 = juvenile hormone III carboxylate + oxidized [NADPH--hemoprotein reductase] + H2O + H(+)
Left side:
- (2E,6E)-farnesoate: CHEBI:83276; formula C15H23O2, charge -1; SMILES CC(C)=CCC/C(C)=C/CC/C(C)=C/C(=O)[O-]
- reduced [NADPH--hemoprotein reductase]: GENERIC:11964; reactive part FMNH2 (CHEBI:57618)
- O2 [dioxygen]: CHEBI:15379; formula O2, charge 0; SMILES O=O
Right side:
- juvenile hormone III carboxylate: CHEBI:83274; formula C15H23O3, charge -1; SMILES C/C(=C\C(=O)[O-])CC/C=C(\C)CC[C@H]1OC1(C)C
- oxidized [NADPH--hemoprotein reductase]: GENERIC:11965; reactive part FMN (CHEBI:58210)
- H2O [water]: CHEBI:15377; formula H2O, charge 0; SMILES O
- H(+) [hydron]: CHEBI:15378; formula H, charge 1; SMILES [H+]
Reaction SMILES (left to right): CC(C)=CCC/C(C)=C/CC/C(C)=C/C(=O)[O-].CC1=C(C)C=C2C(=C1)NC1=C(NC(=O)NC1=O)N2C[C@H](O)[C@H](O)[C@H](O)COP(=O)([O-])[O-].O=O>>C/C(=C\C(=O)[O-])CC/C=C(\C)CC[C@H]1OC1(C)C.CC1=C(C)C=C2C(=C1)/N=C1/C(=O)[N-]C(=O)N=C1N2C[C@H](O)[C@H](O)[C@H](O)COP(=O)([O-])[O-].[H]O[H].[H+]
Status: approved, chemically balanced.
Gene Ontology function: GO:0120512 farnesoate epoxidase activity
Cross-references: MetaCyc RXN-11770; KEGG R10925

Enzymes curated in Swiss-Prot (1 proteins, 1 organisms):
- Bombyx mori (Silk moth): CYP15C1, Farnesoate epoxidase (C0SPF7; experimental; PMID:22412378)

Literature: PMID:22412378
